cell detachment (Cell rounding and detachment)
Signalling relations curated in SPIKE. Organism: Homo sapiens.
Detachment of cell from matrix or plate, rounding of cell

Upstream: focal adhesion inhibits (-) cell detachment [van de Water 1999, PMID 10224094] [Chay 2002, PMID 11825902] [Levkau 1998, PMID 9463408] [Lesay 2001, PMID 11447317] [Shim 2001, PMID 11511102]
Upstream: f-actin activates (+) cell detachment [Mills 1999, PMID 10459006]
Upstream: alpha6beta4 integrin inhibits (-) cell detachment by indirect. mediates adhesion of basement membrane via hemidesmosomes in epithelial cells [Oldak 2006, PMID 16391815]